50S ribosomal protein L30 (rpmD, b3302, UniProt P0AG51)

Organism: Escherichia coli K-12 MG1655
General function: translation

Gene Ontology
Function: cytosolic large ribosomal subunit; structural constituent of ribosome; translation